One subsystem of  (BioModels MODEL2408040003), a genome-scale metabolic model of an unnamed organism: 32 reactions.

1. Cytosine transport nuclear
   H [cytosol] + cytosine [cytosol] <=> H [nucleus] + Cytosine [nucleus]

2. TRPDRD  nuclear  transport
   Reduced_tryparedoxin [cytosol] <=> Reduced_tryparedoxin [nucleus]

3. DGTP  nuclear  transport
   dGTP [cytosol] <=> dGTP [nucleus]

4. ITP  nuclear  transport
   ITP [cytosol] <=> ITP [nucleus]

5. DTDP  nuclear  transport
   dTDP [cytosol] <=> dTDP [nucleus]

6. 5mtrypta  nuclear  transport
   5_Methoxytryptamine [cytosol] <=> 5_Methoxytryptamine [nucleus]

7. DTTP  nuclear  transport
   dTTP [cytosol] <=> dTTP [nucleus]

8. phosphate  nuclear  transport  via  proton  symport
   Phosphate [cytosol] + H [cytosol] <=> Phosphate [nucleus] + H [nucleus]

9. udp  transport
   UDP [cytosol] <=> UDP [nucleus]

10. dIDP  nuclear  transport
   dIDP [cytosol] <=> dIDP [nucleus]

11. ctp  transport
   CTP [cytosol] <=> CTP [nucleus]

12. dUMP  nuclear  transport
   dUMP [cytosol] <=> dUMP [nucleus]

13. DATP  nuclear  transport
   dATP [cytosol] <=> dATP [nucleus]

14. DADP  nuclear  transport
   dADP [cytosol] <=> dADP [nucleus]

15. CDP  nuclear  transport
   CDP [cytosol] <=> CDP [nucleus]

16. RIB  nuclear  transport
   D_Ribose [cytosol] <=> D_Ribose [nucleus]

17. PPI  nuclear  transport
   Diphosphate [cytosol] <=> Diphosphate [nucleus]

18. glutamate  nuclear  transport  via  proton  symport
   H [cytosol] + L_Glutamate [cytosol] <=> H [nucleus] + L_Glutamate [nucleus]

19. DCTP  nuclear  transport
   dCTP [cytosol] <=> dCTP [nucleus]

20. GTP  nuclear  transport
   GTP [cytosol] <=> GTP [nucleus]

21. IDP  nuclear  transport
   IDP [cytosol] <=> IDP [nucleus]

22. H2O  transport   nucleus
   H2O [nucleus] <=> H2O [cytosol]

23. URI  nuclear  transport
   Uridine [cytosol] <=> Uridine [nucleus]

24. CMP  transport   diffusion   nucleus
   CMP [cytosol] <=> CMP [nucleus]

25. DITP  nuclear  transport
   dITP [cytosol] <=> dITP [nucleus]

26. URA  nuclear  transport
   Uracil [cytosol] <=> Uracil [nucleus]

27. CH4  nuclear  transport
   Methane [cytosol] <=> Methane [nucleus]

28. GLN  nuclear  transport
   L_Glutamine [cytosol] <=> L_Glutamine [nucleus]

29. SRTN  nuclear  transport
   Serotonin [cytosol] <=> Serotonin [nucleus]

30. DHNPT  nuclear  transport
   2 Amino 4 hydroxy 6 D erythro 1 2 3 trihydroxypropyl 7 8 dihydropteridine [cytosol] <=> 2 Amino 4 hydroxy 6 D erythro 1 2 3 trihydroxypropyl 7 8 dihydropteridine [nucleus]

31. TRPDOX  nuclear  transport
   Oxidized_tryparedoxin [cytosol] <=> Oxidized_tryparedoxin [nucleus]

32. AHDT  nuclear  transport
   2 Amino 4 hydroxy 6 erythro 1 2 3 trihydroxypropyl dihydropteridine triphosphate [cytosol] <=> 2 Amino 4 hydroxy 6 erythro 1 2 3 trihydroxypropyl dihydropteridine triphosphate [nucleus]

Subsystem: *Transport, Nuclear